Relations of Homo sapiens AS3MT in Comparative Toxicogenomics Database, through Pathway Commons (part 2 of 4)
Gene-to-gene relations here were derived automatically, often by joining two papers through a shared chemical. They need not mean that one gene acts on the other.

AS3MT changes the state of EVPL [PMID 28537708, 32406909]; EXOC2 [PMID 28537708, 32406909]; EXOC4 [PMID 28537708, 32406909]; EXOC6B [PMID 28537708, 32406909]; EXOSC1 [PMID 28537708, 32406909]; EXOSC8 [PMID 28537708, 32406909]; EYA1 [PMID 28537708, 32406909]; EYA4 [PMID 28537708, 32406909]; FABP4 [PMID 28537708, 32406909]; FABP5 [PMID 28537708, 32406909]; FAM120A [PMID 28537708, 32406909]; FAM13B [PMID 28537708, 32406909]; FAM162A [PMID 28537708, 32406909]; FAM168A [PMID 28537708, 32406909]; FAM20B [PMID 28537708, 32406909]; FAM210A [PMID 28537708, 32406909]; FAM210B [PMID 28537708, 32406909]; FAM220A [PMID 28537708, 32406909]; FAM53B [PMID 28537708, 32406909]; FAM83D [PMID 28537708, 32406909]; FAM86DP [PMID 28537708, 32406909]; FAM86EP [PMID 28537708, 32406909]; FAM91A1 [PMID 28537708, 32406909]; FANCD2 [PMID 28537708, 32406909]; FANCI [PMID 28537708, 32406909].
AS3MT changes the state of FANCL [PMID 28535027, 28537708]; FAR1 [PMID 28537708, 32406909]; FARP1 [PMID 28537708, 32406909]; FARSB [PMID 28537708, 32406909]; FAS [PMID 28537708, 32406909]; FASN [PMID 28537708, 32406909]; FAT4 [PMID 28537708, 32406909]; FAU [PMID 28537708, 32406909]; FBF1 [PMID 28537708, 32406909]; FBL [PMID 28537708, 32406909]; FBN1 [PMID 28537708, 32406909]; FBN2 [PMID 28537708, 32406909]; FBRSL1 [PMID 28537708, 32406909]; FBXL20 [PMID 28537708, 32406909]; FBXO42 [PMID 28537708, 32406909]; FBXW11 [PMID 28537708, 32406909]; FBXW8 [PMID 28537708, 32406909]; FCGBP [PMID 28537708, 32406909]; FCHO2 [PMID 28537708, 32406909]; FCHSD1 [PMID 28537708, 32406909]; FDFT1 [PMID 28537708, 32406909]; FDPS [PMID 28537708, 32406909]; FDX1 [PMID 28537708, 32406909]; FEM1C [PMID 28537708, 32406909]; FEN1 [PMID 28537708, 32406909].
AS3MT changes the state of FER [PMID 28537708, 32406909]; FER1L4 [PMID 28537708, 32406909]; FHIP1A [PMID 28537708, 32406909]; FHL2 [PMID 28537708, 32406909]; FIGN [PMID 28537708, 32406909]; FIGNL1 [PMID 28537708, 32406909]; FIS1 [PMID 28537708, 32406909]; FKBP1A [PMID 28537708, 32406909]; FKTN [PMID 28537708, 32406909]; FLNA [PMID 28537708, 32406909]; FLNB [PMID 28537708, 32406909]; FLNC [PMID 28537708, 32406909]; FLYWCH1 [PMID 28537708, 32406909]; FMN2 [PMID 28537708, 32406909]; FMNL2 [PMID 28537708, 32406909]; FMR1 [PMID 28537708, 32406909]; FN1 [PMID 28537708, 32406909]; FN3KRP [PMID 28537708, 32406909]; FNBP1 [PMID 28537708, 32406909]; FNBP1L [PMID 28537708, 32406909]; FNDC11 [PMID 28537708, 32406909]; FNIP1 [PMID 28537708, 32406909]; FOS [PMID 28537708, 32406909]; FOXA1 [PMID 28537708, 32406909]; FOXJ2 [PMID 28537708, 32406909].
AS3MT changes the state of FOXK1 [PMID 28537708, 32406909]; FOXN2 [PMID 28537708, 32406909]; FOXO3 [PMID 28537708, 32406909]; FRG1 [PMID 28537708, 32406909]; FRS2 [PMID 28537708, 32406909]; FRYL [PMID 28537708, 32406909]; FSTL3 [PMID 28537708, 32406909]; FTL [PMID 28537708, 32406909]; FUBP3 [PMID 28537708, 32406909]; FUNDC1 [PMID 28537708, 32406909]; FXN [PMID 28537708, 32406909]; G0S2 [PMID 28537708, 32406909]; G2E3 [PMID 28537708, 32406909]; G3BP1 [PMID 28537708, 32406909]; G3BP2 [PMID 28537708, 32406909]; G6PC3 [PMID 28537708, 32406909]; GABARAP [PMID 28537708, 32406909]; GABBR1 [PMID 28537708, 32406909]; GABRA3 [PMID 28537708, 32406909]; GADD45GIP1 [PMID 28537708, 32406909]; GALC [PMID 28537708, 32406909]; GALK2 [PMID 28537708, 32406909]; GAN [PMID 28537708, 32406909]; GAPVD1 [PMID 28537708, 32406909]; GAR1 [PMID 28537708, 32406909].
AS3MT changes the state of GAS5 [PMID 28537708, 32406909]; GATA6 [PMID 28537708, 32406909]; GBF1 [PMID 28537708, 32406909]; GCA [PMID 28537708, 32406909]; GCLC [PMID 28537708, 32406909]; GCN1 [PMID 28537708, 32406909]; GDF15 [PMID 28537708, 32406909]; GDI2 [PMID 28537708, 32406909]; GEM [PMID 28537708, 32406909]; GEMIN2 [PMID 28537708, 32406909]; GEMIN6 [PMID 28537708, 32406909]; GFM1 [PMID 28537708, 32406909]; GFPT1 [PMID 28537708, 32406909]; GGCT [PMID 28537708, 32406909]; GGH [PMID 28537708, 32406909]; GHITM [PMID 28537708, 32406909]; GIHCG [PMID 28537708, 32406909]; GINS2 [PMID 28537708, 32406909]; GINS3 [PMID 28537708, 32406909]; GK [PMID 28537708, 32406909]; GLCCI1 [PMID 28537708, 32406909]; GLIPR2 [PMID 28537708, 32406909]; GLIS1 [PMID 28537708, 32406909]; GLO1 [PMID 28537708, 32406909]; GLRX3 [PMID 28537708, 32406909].
AS3MT changes the state of GLRX5 [PMID 28537708, 32406909]; GLUD1 [PMID 28537708, 32406909]; GMCL1 [PMID 28537708, 32406909]; GMPPA [PMID 28537708, 32406909]; GNAI2 [PMID 28537708, 32406909]; GNAI3 [PMID 28537708, 32406909]; GNB2 [PMID 28537708, 32406909]; GNE [PMID 28537708, 32406909]; GNG10 [PMID 28537708, 32406909]; GNG11 [PMID 28537708, 32406909]; GNPAT [PMID 28537708, 32406909]; GNPDA1 [PMID 28537708, 32406909]; GNPNAT1 [PMID 28537708, 32406909]; GNPTAB [PMID 28537708, 32406909]; GOLGA3 [PMID 28537708, 32406909]; GOLGA7 [PMID 28537708, 32406909]; GOLGB1 [PMID 28537708, 32406909]; GOLT1B [PMID 28537708, 32406909]; GON4L [PMID 28537708, 32406909]; GORASP2 [PMID 28537708, 32406909]; GOT1 [PMID 28537708, 32406909]; GOT2 [PMID 28537708, 32406909]; GPATCH11 [PMID 28537708, 32406909]; GPATCH8 [PMID 28537708, 32406909]; GPHN [PMID 28537708, 32406909].
AS3MT changes the state of GPM6A [PMID 28537708, 32406909]; GPS1 [PMID 28537708, 32406909]; GPSM2 [PMID 28537708, 32406909]; GPT2 [PMID 28537708, 32406909]; GPX1 [PMID 28537708, 32406909]; GPX8 [PMID 28537708, 32406909]; GRAMD1B [PMID 28537708, 32406909]; GRB10 [PMID 28537708, 32406909]; GRB2 [PMID 14674888, 28537708]; GREM1 [PMID 28537708, 32406909]; GRHL1 [PMID 28537708, 32406909]; GRPEL2 [PMID 28537708, 32406909]; GSK3B [PMID 35226250]; GSKIP [PMID 28537708, 32406909]; GSTM3 [PMID 28537708, 32406909]; GSTO1 [PMID 28537708, 32406909]; GSTP1 [PMID 28537708, 32406909]; GSTT1 [PMID 28537708, 32406909]; GSTZ1 [PMID 28537708, 32406909]; GTDC1 [PMID 28537708, 32406909]; GTF2A1 [PMID 28537708, 32406909]; GTF2A2 [PMID 28537708, 32406909]; GTF2B [PMID 28537708, 32406909]; GTF2F2 [PMID 28537708, 32406909]; GTF2H5 [PMID 28537708, 32406909].
AS3MT changes the state of GTF3C3 [PMID 28537708, 32406909]; GTPBP1 [PMID 28537708, 32406909]; GUK1 [PMID 28537708, 32406909]; GULP1 [PMID 28537708, 32406909]; GYG1 [PMID 28537708, 32406909]; H1-3 [PMID 28537708, 32406909]; H2AC20 [PMID 28537708, 32406909]; H2ACP1 [PMID 28537708, 32406909]; H2AX [PMID 28537708, 32406909]; H2AZ1 [PMID 28537708, 32406909]; H3-3A [PMID 28537708, 32406909]; H3-3B [PMID 28537708, 32406909]; H4C1 [PMID 28537708, 32406909]; H4C11 [PMID 28537708, 32406909]; H4C12 [PMID 28537708, 32406909]; H4C13 [PMID 28537708, 32406909]; H4C14 [PMID 28537708, 32406909]; H4C15 [PMID 28537708, 32406909]; H4C16 [PMID 28537708, 32406909]; H4C2 [PMID 28537708, 32406909]; H4C3 [PMID 28537708, 32406909]; H4C4 [PMID 28537708, 32406909]; H4C5 [PMID 28537708, 32406909]; H4C6 [PMID 28537708, 32406909]; H4C8 [PMID 28537708, 32406909].
AS3MT changes the state of H4C9 [PMID 28537708, 32406909]; HACE1 [PMID 28537708, 32406909]; HAT1 [PMID 28537708, 32406909]; HAUS6 [PMID 28537708, 32406909]; HAUS7 [PMID 28537708, 32406909]; HAX1 [PMID 28537708, 32406909]; HBP1 [PMID 28537708, 32406909]; HBS1L [PMID 28537708, 32406909]; HDAC8 [PMID 28537708, 32406909]; HDDC2 [PMID 28537708, 32406909]; HEATR1 [PMID 28537708, 32406909]; HEATR6 [PMID 28537708, 32406909]; HEBP1 [PMID 28537708, 32406909]; HECTD1 [PMID 28537708, 32406909]; HECTD4 [PMID 28537708, 32406909]; HELB [PMID 28537708, 32406909]; HELZ [PMID 28537708, 32406909]; HELZ2 [PMID 28537708, 32406909]; HERC1 [PMID 28537708, 32406909]; HERC2 [PMID 28537708, 32406909]; HERC5 [PMID 28537708, 32406909]; HES1 [PMID 28537708, 32406909]; HIF1A [PMID 28537708, 32406909]; HIGD2A [PMID 28537708, 32406909]; HIKESHI [PMID 28537708, 32406909].
AS3MT changes the state of HINT1 [PMID 28537708, 32406909]; HIP1 [PMID 28537708, 32406909]; HIPK1 [PMID 28537708, 32406909]; HIPK2 [PMID 28537708, 32406909]; HIPK3 [PMID 28537708, 32406909]; HIVEP1 [PMID 28537708, 32406909]; HIVEP2 [PMID 28537708, 32406909]; HK1 [PMID 28537708, 32406909]; HK2 [PMID 28537708, 32406909]; HLTF [PMID 28537708, 32406909]; HMBOX1 [PMID 28537708, 32406909]; HMGB1 [PMID 28537708, 32406909]; HMGB2 [PMID 28537708, 32406909]; HMGB3 [PMID 28537708, 32406909]; HMGN2 [PMID 28537708, 32406909]; HMGN3 [PMID 28537708, 32406909]; HMMR [PMID 28537708, 32406909]; HMOX1 [PMID 18550526, 28537708, 32406909]; HNRNPC [PMID 28537708, 32406909]; HNRNPDL [PMID 28537708, 32406909]; HNRNPUL1 [PMID 28537708, 32406909]; HOXB5 [PMID 28537708, 32406909]; HPRT1 [PMID 28537708, 32406909]; HPS3 [PMID 28537708, 32406909]; HSBP1 [PMID 28537708, 32406909].
AS3MT changes the state of HSCB [PMID 28537708, 32406909]; HSD17B11 [PMID 28537708, 32406909]; HSD17B7P2 [PMID 28537708, 32406909]; HSPA12A [PMID 28537708, 32406909]; HSPA13 [PMID 28537708, 32406909]; HSPA14 [PMID 28537708, 32406909]; HSPA1A [PMID 28537708, 32406909]; HSPA1B [PMID 28537708, 32406909]; HSPA6 [PMID 28537708, 32406909]; HSPA8 [PMID 28537708, 32406909]; HSPB1 [PMID 28537708, 32406909]; HSPBAP1 [PMID 28537708, 32406909]; HSPG2 [PMID 28537708, 32406909]; HTATIP2 [PMID 28537708, 32406909]; HTT [PMID 28537708, 32406909]; HUS1 [PMID 28537708, 32406909]; HUWE1 [PMID 28537708, 32406909]; HYLS1 [PMID 28537708, 32406909]; IARS1 [PMID 28537708, 32406909]; IBTK [PMID 28537708, 32406909]; IDH1 [PMID 28537708, 32406909]; IDH2 [PMID 28537708, 32406909]; IER2 [PMID 28537708, 32406909]; IER3IP1 [PMID 28537708, 32406909]; IFI44 [PMID 28537708, 32406909].
AS3MT changes the state of IFIH1 [PMID 28537708, 32406909]; IFIT1 [PMID 28537708, 32406909]; IFIT2 [PMID 28537708, 32406909]; IFIT3 [PMID 28537708, 32406909]; IFNB1 [PMID 28537708, 32406909]; IFT172 [PMID 28537708, 32406909]; IFT22 [PMID 28537708, 32406909]; IFT43 [PMID 28537708, 32406909]; IFT81 [PMID 28537708, 32406909]; IFTAP [PMID 28537708, 32406909]; IGBP1 [PMID 28537708, 32406909]; IGF2BP1 [PMID 28537708, 32406909]; IGF2R [PMID 28537708, 32406909]; IKBKB [PMID 10967126, 28537708, 30177839]; IL12A [PMID 25680285, 28537708]; IL12B [PMID 25680285, 28537708]; IL18 [PMID 28537708, 32406909]; IL23A [PMID 25680285, 28537708]; IL24 [PMID 28537708, 32406909]; IL6 [PMID 22868225, 22955273, 24140498, 25194983, 25349987, 29859237]; IL6R [PMID 28537708, 32406909]; IL7R [PMID 28537708, 32406909]; ILF2 [PMID 28537708, 32406909]; IMMP2L [PMID 28537708, 32406909]; IMPA1 [PMID 28537708, 32406909].
AS3MT changes the state of IMPACT [PMID 28537708, 32406909]; INCENP [PMID 28537708, 32406909]; ING1 [PMID 28537708, 32406909]; ING4 [PMID 28537708, 32406909]; INIP [PMID 28537708, 32406909]; INO80 [PMID 28537708, 32406909]; INO80C [PMID 28537708, 32406909]; INPP1 [PMID 28537708, 32406909]; INPPL1 [PMID 28537708, 32406909]; INS [PMID 28537708, 31555879]; INTS1 [PMID 28537708, 32406909]; INTS8 [PMID 28537708, 32406909]; INTS9 [PMID 28537708, 32406909]; IPMK [PMID 28537708, 32406909]; IPO5 [PMID 28537708, 32406909]; IPO7 [PMID 28537708, 32406909]; IPO8 [PMID 28537708, 32406909]; IPW [PMID 28537708, 32406909]; IQGAP1 [PMID 28537708, 32406909]; IQGAP3 [PMID 28537708, 32406909]; IRAK2 [PMID 28537708, 32406909]; ISCA2 [PMID 28537708, 32406909]; ISG20 [PMID 28537708, 32406909]; ISOC2 [PMID 28537708, 32406909]; ITCH [PMID 28537708, 32406909].
AS3MT changes the state of ITGAE [PMID 28537708, 32406909]; ITGB1BP1 [PMID 28537708, 32406909]; ITPR1 [PMID 28537708, 32406909]; ITPR3 [PMID 28537708, 32406909]; ITPRID2 [PMID 28537708, 32406909]; ITPRIPL2 [PMID 28537708, 32406909]; ITSN1 [PMID 28537708, 32406909]; JADE1 [PMID 28537708, 32406909]; JADE3 [PMID 28537708, 32406909]; JAG1 [PMID 28537708, 32406909]; JAK1 [PMID 28537708, 32406909]; JDP2 [PMID 28537708, 32406909]; JKAMP [PMID 28537708, 32406909]; JMJD1C [PMID 28537708, 32406909]; JMY [PMID 28537708, 32406909]; JPX [PMID 28537708, 32406909]; JUND [PMID 28537708, 32406909]; KANK1 [PMID 28537708, 32406909]; KANSL1 [PMID 28537708, 32406909]; KAT2B [PMID 28537708, 32406909]; KAT6A [PMID 28537708, 32406909]; KAT6B [PMID 28537708, 32406909]; KAT7 [PMID 28537708, 32406909]; KATNA1 [PMID 28537708, 32406909]; KATNBL1 [PMID 28537708, 32406909].
AS3MT changes the state of KBTBD2 [PMID 28537708, 32406909]; KCMF1 [PMID 28537708, 32406909]; KCNH5 [PMID 28537708, 32406909]; KCNQ2 [PMID 28537708, 32406909]; KCNV1 [PMID 28537708, 32406909]; KCTD12 [PMID 28537708, 32406909]; KCTD6 [PMID 28537708, 32406909]; KCTD8 [PMID 28537708, 32406909]; KDELR1 [PMID 28537708, 32406909]; KDM3A [PMID 28537708, 32406909]; KDM3B [PMID 28537708, 32406909]; KDM4A [PMID 28537708, 32406909]; KDM5C [PMID 28537708, 32406909]; KDM7A [PMID 28537708, 32406909]; KEAP1 [PMID 18417180, 25194983, 29859237]; KIAA0232 [PMID 28537708, 32406909]; KIAA1217 [PMID 28537708, 32406909]; KIAA1549 [PMID 28537708, 32406909]; KIAA1671 [PMID 28537708, 32406909]; KIDINS220 [PMID 28537708, 32406909]; KIF11 [PMID 28537708, 32406909]; KIF13A [PMID 28537708, 32406909]; KIF13B [PMID 28537708, 32406909]; KIF14 [PMID 28537708, 32406909]; KIF15 [PMID 28537708, 32406909].
AS3MT changes the state of KIF16B [PMID 28537708, 32406909]; KIF18A [PMID 28537708, 32406909]; KIF18B [PMID 28537708, 32406909]; KIF1B [PMID 28537708, 32406909]; KIF1C [PMID 28537708, 32406909]; KIF20A [PMID 28537708, 32406909]; KIF20B [PMID 28537708, 32406909]; KIF23 [PMID 28537708, 32406909]; KIF2C [PMID 28537708, 32406909]; KIF3B [PMID 28537708, 32406909]; KIF3C [PMID 28537708, 32406909]; KIF4A [PMID 28537708, 32406909]; KIFC1 [PMID 28537708, 32406909]; KIZ [PMID 28537708, 32406909]; KLF11 [PMID 28537708, 32406909]; KLF12 [PMID 28537708, 32406909]; KLF3 [PMID 28537708, 32406909]; KLHL24 [PMID 28537708, 32406909]; KMT2A [PMID 28537708, 32406909]; KMT2B [PMID 28537708, 32406909]; KMT2C [PMID 28537708, 32406909]; KMT2D [PMID 28537708, 32406909]; KMT2E-AS1 [PMID 28537708, 32406909]; KNL1 [PMID 28537708, 32406909]; KNSTRN [PMID 28537708, 32406909].
AS3MT changes the state of KNTC1 [PMID 28537708, 32406909]; KRAS [PMID 28537708, 31009485]; KRCC1 [PMID 28537708, 32406909]; KRT10 [PMID 28537708, 32406909]; KRT17 [PMID 28537708, 32406909]; KRT20 [PMID 28537708, 32406909]; KRT34 [PMID 28537708, 32406909]; KRT75 [PMID 28537708, 32406909]; KSR1 [PMID 28537708, 32406909]; KSR2 [PMID 28537708, 32406909]; KTN1-AS1 [PMID 28537708, 32406909]; L2HGDH [PMID 28537708, 32406909]; LACTB2 [PMID 28537708, 32406909]; LAMA5 [PMID 28537708, 32406909]; LAMTOR2 [PMID 28537708, 32406909]; LAMTOR4 [PMID 28537708, 32406909]; LANCL1 [PMID 28537708, 32406909]; LAP3 [PMID 28537708, 32406909]; LARS1 [PMID 28537708, 32406909]; LARS2 [PMID 28537708, 32406909]; LATS2 [PMID 28537708, 32406909]; LDHA [PMID 28537708, 32406909]; LDHB [PMID 28537708, 32406909]; LEMD3 [PMID 28537708, 32406909]; LGALS1 [PMID 28537708, 32406909].
AS3MT changes the state of LGALS3 [PMID 28537708, 32406909]; LIMA1 [PMID 28537708, 32406909]; LIMD1 [PMID 28537708, 32406909]; LIMS1 [PMID 28537708, 32406909]; LIN52 [PMID 28537708, 32406909]; LIN54 [PMID 28537708, 32406909]; LIN9 [PMID 28537708, 32406909]; LINC00163 [PMID 28537708, 32406909]; LINC00499 [PMID 28537708, 32406909]; LINC00523 [PMID 28537708, 32406909]; LINC00965 [PMID 28537708, 32406909]; LINC01089 [PMID 28537708, 32406909]; LINC01111 [PMID 28537708, 32406909]; LINC01118 [PMID 28537708, 32406909]; LINC01441 [PMID 28537708, 32406909]; LINC01446 [PMID 28537708, 32406909]; LINC02315 [PMID 28537708, 32406909]; LLGL2 [PMID 28537708, 32406909]; LLPH [PMID 28537708, 32406909]; LMNB1 [PMID 28537708, 32406909]; LMO7 [PMID 28537708, 32406909]; LMTK2 [PMID 28537708, 32406909]; LNX1 [PMID 28537708, 32406909]; LONP1 [PMID 28537708, 32406909]; LPCAT1 [PMID 28537708, 32406909].
AS3MT changes the state of LPIN2 [PMID 28537708, 32406909]; LPXN [PMID 28537708, 32406909]; LRATD2 [PMID 28537708, 32406909]; LRBA [PMID 28537708, 32406909]; LRCH1 [PMID 28537708, 32406909]; LRCH3 [PMID 28537708, 32406909]; LRP1 [PMID 28537708, 32406909]; LRPPRC [PMID 28537708, 32406909]; LRR1 [PMID 28537708, 32406909]; LRRK1 [PMID 28537708, 32406909]; LSM1 [PMID 28537708, 32406909]; LSM10 [PMID 28537708, 32406909]; LSM14A [PMID 28537708, 32406909]; LSM14B [PMID 28537708, 32406909]; LSM3 [PMID 28537708, 32406909]; LSM4 [PMID 28537708, 32406909]; LSM5 [PMID 28537708, 32406909]; LSM6 [PMID 28537708, 32406909]; LSM8 [PMID 28537708, 32406909]; LTA4H [PMID 28537708, 32406909]; LTBP2 [PMID 28537708, 32406909]; LTN1 [PMID 28537708, 32406909]; LUC7L2 [PMID 28537708, 32406909]; LUZP1 [PMID 28537708, 32406909]; LY96 [PMID 28537708, 32406909].
AS3MT changes the state of LYSET [PMID 28537708, 32406909]; LYSMD3 [PMID 28537708, 32406909]; LYZ [PMID 21447609, 28625800]; MACF1 [PMID 28537708, 32406909]; MAD2L1 [PMID 28537708, 32406909]; MAD2L1BP [PMID 28537708, 32406909]; MAD2L2 [PMID 28537708, 32406909]; MAGI1 [PMID 28537708, 32406909]; MAGOHB [PMID 28537708, 32406909]; MALSU1 [PMID 28537708, 32406909]; MAN2A1 [PMID 28537708, 32406909]; MANF [PMID 28537708, 32406909]; MAP1B [PMID 28537708, 32406909]; MAP2K4 [PMID 28537708, 32406909]; MAP3K20 [PMID 28537708, 32406909]; MAP3K21 [PMID 28537708, 32406909]; MAP3K3 [PMID 28537708, 32406909]; MAP3K4 [PMID 28537708, 32406909]; MAP3K8 [PMID 28537708, 32406909]; MAP4K3 [PMID 28537708, 32406909]; MAP4K4 [PMID 28537708, 32406909]; MAPK1 [PMID 28537708, 32406909]; MAPK8 [PMID 28537708, 32406909]; MAPK8IP3 [PMID 28537708, 32406909]; MAPK9 [PMID 22366412, 28537708].
AS3MT changes the state of MAPKBP1 [PMID 28537708, 32406909]; MARCHF1 [PMID 28537708, 32406909]; MARCHF5 [PMID 28537708, 32406909]; MARF1 [PMID 28537708, 32406909]; MARK2P9 [PMID 28537708, 32406909]; MARK3 [PMID 28537708, 32406909]; MAST4 [PMID 28537708, 32406909]; MAU2 [PMID 28537708, 32406909]; MAVS [PMID 28537708, 32406909]; MBNL1 [PMID 28537708, 32406909]; MBP [PMID 28537708, 32406909]; MBTPS1 [PMID 28537708, 32406909]; MCM3AP [PMID 28537708, 32406909]; MCM6 [PMID 28537708, 32406909]; MCRIP2 [PMID 28537708, 32406909]; MCTP1 [PMID 28537708, 32406909]; MDC1 [PMID 28537708, 32406909]; MDH1 [PMID 28537708, 32406909]; MDH2 [PMID 28537708, 32406909]; MDM2 [PMID 28537708, 30177839, 32406909]; MEAF6 [PMID 28537708, 32406909]; MECR [PMID 28537708, 32406909]; MED10 [PMID 28537708, 32406909]; MED12 [PMID 28537708, 32406909]; MED12L [PMID 28537708, 32406909].
AS3MT changes the state of MED13 [PMID 28537708, 32406909]; MED13L [PMID 28537708, 32406909]; MED14 [PMID 28537708, 32406909]; MED21 [PMID 28537708, 32406909]; MED23 [PMID 28537708, 32406909]; MEF2A [PMID 28537708, 32406909]; MEF2D [PMID 28537708, 32406909]; MEGF6 [PMID 28537708, 32406909]; MEIS1 [PMID 28537708, 32406909]; MERTK [PMID 28537708, 32406909]; MET [PMID 28537708, 32406909]; METTL14 [PMID 28537708, 32406909, 35226250]; METTL16 [PMID 28537708, 32406909]; METTL26 [PMID 28537708, 32406909]; METTL27 [PMID 28537708, 32406909]; METTL6 [PMID 28537708, 32406909]; METTL8 [PMID 28537708, 32406909]; METTL9 [PMID 28537708, 32406909]; MGAT5 [PMID 28537708, 32406909]; MGMT [PMID 28537708, 32406909]; MGST1 [PMID 28537708, 32406909]; MGST3 [PMID 28537708, 32406909]; MIB1 [PMID 28537708, 32406909]; MICALL1 [PMID 28537708, 32406909]; MICOS10 [PMID 28537708, 32406909].
AS3MT changes the state of MICOS13 [PMID 28537708, 32406909]; MICU1 [PMID 28537708, 32406909]; MICU3 [PMID 28537708, 32406909]; MID1 [PMID 28537708, 32406909]; MIEN1 [PMID 28537708, 32406909]; MIF [PMID 28537708, 32406909]; MIGA1 [PMID 28537708, 32406909]; MINK1 [PMID 28537708, 32406909]; MIR103A1 [PMID 28537708, 32406909]; MIR21 [PMID 22387281, 28537708]; MIR34A [PMID 25281835, 28537708]; MIR4435-2HG [PMID 28537708, 32406909]; MIS18A [PMID 28537708, 32406909]; MIS18BP1 [PMID 28537708, 32406909]; MITF [PMID 28537708, 32406909]; MIX23 [PMID 28537708, 32406909]; MKI67 [PMID 28537708, 32406909]; MKKS [PMID 28537708, 32406909]; MMAB [PMID 28537708, 32406909]; MMADHC [PMID 28537708, 32406909]; MMP9 [PMID 22011395, 28537708]; MND1 [PMID 28537708, 32406909]; MOB1A [PMID 28537708, 32406909]; MOCOS [PMID 28537708, 32406909]; MOCS2 [PMID 28537708, 32406909].
AS3MT changes the state of MORC3 [PMID 28537708, 32406909]; MORF4L1 [PMID 28537708, 32406909]; MORN2 [PMID 28537708, 32406909]; MOSPD1 [PMID 28537708, 32406909]; MOSPD2 [PMID 28537708, 32406909]; MPDZ [PMID 28537708, 32406909]; MPI [PMID 28537708, 32406909]; MPP1 [PMID 28537708, 32406909]; MREG [PMID 28537708, 32406909]; MRM2 [PMID 28537708, 32406909]; MRPL1 [PMID 28537708, 32406909]; MRPL11 [PMID 28537708, 32406909]; MRPL13 [PMID 28537708, 32406909]; MRPL14 [PMID 28537708, 32406909]; MRPL16 [PMID 28537708, 32406909]; MRPL17 [PMID 28537708, 32406909]; MRPL18 [PMID 28537708, 32406909]; MRPL19 [PMID 28537708, 32406909]; MRPL2 [PMID 28537708, 32406909]; MRPL20 [PMID 28537708, 32406909]; MRPL21 [PMID 28537708, 32406909]; MRPL22 [PMID 28537708, 32406909]; MRPL24 [PMID 28537708, 32406909]; MRPL27 [PMID 28537708, 32406909]; MRPL3 [PMID 28537708, 32406909].
AS3MT changes the state of MRPL30 [PMID 28537708, 32406909]; MRPL33 [PMID 28537708, 32406909]; MRPL35 [PMID 28537708, 32406909]; MRPL37 [PMID 28537708, 32406909]; MRPL39 [PMID 28537708, 32406909]; MRPL40 [PMID 28537708, 32406909]; MRPL41 [PMID 28537708, 32406909]; MRPL42 [PMID 28537708, 32406909]; MRPL44 [PMID 28537708, 32406909]; MRPL45 [PMID 28537708, 32406909]; MRPL47 [PMID 28537708, 32406909]; MRPL48 [PMID 28537708, 32406909]; MRPL50 [PMID 28537708, 32406909]; MRPL51 [PMID 28537708, 32406909]; MRPL52 [PMID 28537708, 32406909]; MRPL53 [PMID 28537708, 32406909]; MRPL55 [PMID 28537708, 32406909]; MRPL58 [PMID 28537708, 32406909]; MRPL9 [PMID 28537708, 32406909]; MRPS10 [PMID 28537708, 32406909]; MRPS11 [PMID 28537708, 32406909]; MRPS15 [PMID 28537708, 32406909]; MRPS16 [PMID 28537708, 32406909]; MRPS17 [PMID 28537708, 32406909]; MRPS18C [PMID 28537708, 32406909].
AS3MT changes the state of MRPS2 [PMID 28537708, 32406909]; MRPS21 [PMID 28537708, 32406909]; MRPS22 [PMID 28537708, 32406909]; MRPS23 [PMID 28537708, 32406909]; MRPS28 [PMID 28537708, 32406909]; MRPS30 [PMID 28537708, 32406909]; MRPS33 [PMID 28537708, 32406909]; MRPS35 [PMID 28537708, 32406909]; MRPS5 [PMID 28537708, 32406909]; MRPS9 [PMID 28537708, 32406909]; MRRF [PMID 28537708, 32406909]; MSANTD3-TMEFF1 [PMID 28537708, 32406909]; MSL3B [PMID 28537708, 32406909]; MSMP [PMID 28537708, 32406909]; MSN [PMID 28537708, 32406909]; MSRA [PMID 28537708, 32406909]; MSRB1 [PMID 28537708, 32406909]; MT-CO2 [PMID 28537708, 32406909]; MT1X [PMID 28537708, 32406909]; MT2A [PMID 28537708, 32406909]; MTCL2 [PMID 28537708, 32406909]; MTFR1 [PMID 28537708, 32406909]; MTFR2 [PMID 28537708, 32406909]; MTHFD2L [PMID 28537708, 32406909]; MTIF2 [PMID 28537708, 32406909].
AS3MT changes the state of MTM1 [PMID 28537708, 32406909]; MTMR2 [PMID 28537708, 32406909]; MTMR6 [PMID 28537708, 32406909]; MTMR9 [PMID 28537708, 32406909]; MTOR [PMID 28537708, 32406909]; MTR [PMID 28537708, 32406909]; MTRR [PMID 28537708, 32406909]; MTURN [PMID 28537708, 32406909]; MTX2 [PMID 28537708, 32406909]; MXD1 [PMID 28537708, 32406909]; MXI1 [PMID 28537708, 32406909]; MYCBP2 [PMID 28537708, 32406909]; MYCT1 [PMID 28537708, 32406909]; MYH10 [PMID 28537708, 32406909]; MYH14 [PMID 28537708, 32406909]; MYH3 [PMID 28537708, 32406909]; MYL12A [PMID 28537708, 32406909]; MYL6 [PMID 28537708, 32406909]; MYL6B [PMID 28537708, 32406909]; MYO10 [PMID 28537708, 32406909]; MYO1E [PMID 28537708, 32406909]; MYO5A [PMID 28537708, 32406909]; MYO5C [PMID 28537708, 32406909]; MYO9A [PMID 28537708, 32406909]; MYO9B [PMID 28537708, 32406909].
AS3MT changes the state of MYOF [PMID 28537708, 32406909]; MYORG [PMID 28537708, 32406909]; N4BP1 [PMID 28537708, 32406909]; NAA10 [PMID 28537708, 32406909]; NAA20 [PMID 28537708, 32406909]; NAA25 [PMID 28537708, 32406909]; NACA [PMID 28537708, 32406909]; NANS [PMID 28537708, 32406909]; NAP1L1 [PMID 28537708, 32406909]; NARS1 [PMID 28537708, 32406909]; NAV2 [PMID 28537708, 32406909]; NAXE [PMID 28537708, 32406909]; NBAS [PMID 28537708, 32406909]; NBEAL1 [PMID 28537708, 32406909]; NBPF1 [PMID 28537708, 32406909]; NBR1 [PMID 28537708, 32406909]; NCAPD2 [PMID 28537708, 32406909]; NCAPD3 [PMID 28537708, 32406909]; NCAPG2 [PMID 28537708, 32406909]; NCEH1 [PMID 28537708, 32406909]; NCKAP1 [PMID 28537708, 32406909]; NCOA2 [PMID 28537708, 32406909]; NCOA3 [PMID 28537708, 32406909]; NCOA4 [PMID 28537708, 32406909]; NCOA5 [PMID 28537708, 32406909].
AS3MT changes the state of NCOA6 [PMID 28537708, 32406909]; NCOR2 [PMID 28537708, 32406909]; NDUFA1 [PMID 28537708, 32406909]; NDUFA10 [PMID 28537708, 32406909]; NDUFA11 [PMID 28537708, 32406909]; NDUFA12 [PMID 28537708, 32406909]; NDUFA13 [PMID 28537708, 32406909]; NDUFA2 [PMID 28537708, 32406909]; NDUFA3 [PMID 28537708, 32406909]; NDUFA4 [PMID 28537708, 32406909]; NDUFA6 [PMID 28537708, 32406909]; NDUFA8 [PMID 28537708, 32406909]; NDUFA9 [PMID 28537708, 32406909]; NDUFAB1 [PMID 28537708, 32406909]; NDUFAF2 [PMID 28537708, 32406909]; NDUFAF4 [PMID 28537708, 32406909]; NDUFAF8 [PMID 28537708, 32406909]; NDUFB1 [PMID 28537708, 32406909]; NDUFB10 [PMID 28537708, 32406909]; NDUFB11 [PMID 28537708, 32406909]; NDUFB2 [PMID 28537708, 32406909]; NDUFB3 [PMID 28537708, 32406909]; NDUFB4 [PMID 28537708, 32406909]; NDUFB5 [PMID 28537708, 32406909]; NDUFB7 [PMID 28537708, 32406909].